Reaction: coprogen [side 1] = coprogen [side 2]
Mass and charge balanced. Transport between compartments.

The same reaction in each source database:
- ModelSEED: coprogen [outside] = coprogen [inside]

Names: RXN0-1702.ce; RXN0-1702.cp

Source identifiers: ModelSEED rxn28601, ModelSEED rxn28602
MetaNetX MNXR178387
